N-ACETYL-ETCETERA-GALACTOSAMINYL-R (cpd27564) in ModelSEED biochemistry

formula C33H54N4O22R3, charge 1; SMILES *[NH2+][C@H](C(*)=O)C(*)O[C@H]1O[C@H](CO[C@@H]2O[C@H](CO)[C@@H](O)[C@H](O)[C@H]2NC(C)=O)[C@H](O)[C@H](O[C@@H]2O[C@H](CO)[C@H](O)[C@H](O[C@@H]3O[C@H](CO)[C@@H](O)[C@H](O)[C@H]3NC(C)=O)[C@H]2O)[C@H]1NC(C)=O

Synonyms: N-acetyl-beta-D-glucosaminyl-1,3-beta-D-galactosyl-1,3-(N-acetyl-beta-D-glucosaminyl-1,6)-N-acetyl-D-galactosaminyl-R; N-acetyl-beta-D-glucosaminyl-1,3-beta-D-galactosyl-1,3-(N-acetyl-beta-D-glucosaminyl-1,6)-N-acetyl-D-galactosaminyl-[glycoprotein]; O-3-{N-acetyl-beta-D-glucosaminyl-(1->3)-beta-D-galactosyl-(1->3)-[N-acetyl-beta-D-glucosaminyl-(1->6)]-N-acetyl-alpha-D-galactosaminyl}-L-seryl/threonyl-[protein]

MetaCyc N-ACETYL-ETCETERA-GALACTOSAMINYL-R

Formed in:
- UDP-N-acetylglucosamine + GALACTOSYL-BETA-GALACTOSAMINYL-R <=> UDP + H+ + N-ACETYL-ETCETERA-GALACTOSAMINYL-R (rxn17526, EC 2.4.1.146)
- UDP-N-acetylglucosamine + Core2 <=> UDP + H+ + N-ACETYL-ETCETERA-GALACTOSAMINYL-R (rxn41203, EC 2.4.1.146)